A KEGG ortholog group

[Reactions catalysed]
- Acrylonitrile + 2 H2O <=> Acrylic acid + Ammonia (R05358)

[Pathways]
- Styrene degradation (map00643)
- Microbial metabolism in diverse environments (map01120)

[Functional classification]
- Enzymes > 3. Hydrolases > 3.5  Acting on carbon-nitrogen bonds, other than peptide bonds > 3.5.5  In nitriles > 3.5.5.7  this ortholog

Name of this ortholog: aliphatic nitrilase
KEGG ortholog K01502
EC: 3.5.5.7

[Cross-references]
- COG: COG0388
- GO: 0018762

[References]
- Kobayashi M et al. Primary structure of an aliphatic nitrile-degrading enzyme, aliphatic nitrilase, from Rhodococcus rhodochrous K22 and expression of its gene and identification of its active site residue. Biochemistry 31:9000-7 (1992) PMID:1390687
